15-deoxy-16-hydroxy-16-vinylprostaglandin E2
Canis lupus familiaris, Comparative Toxicogenomics Database, MeSH C034231

Effects on cell and tissue processes:
- 15-deoxy-16-hydroxy-16-vinylprostaglandin E2 results in increased positive regulation of urine volume, in Kidney (PMID 6585843)
- 15-deoxy-16-hydroxy-16-vinylprostaglandin E2 results in increased renal sodium excretion, in Kidney (PMID 6585843)
